Genome polyprotein (UniProt Q68T42, HMDBP14229)

Organism: enterovirus D68
EC: 3.4.22.29, 3.6.1.15, 3.4.22.28, 2.7.7.48
Specific function: Component of immature procapsids, which is cleaved into capsid proteins VP4 and VP2 after maturation (By similarity). Allows the capsid to remain inactive before the maturation step (By similarity).Forms an icosahedral capsid of pseudo T=3 symmetry with capsid proteins VP2 and VP3 (By similarity). The capsid is 300 Angstroms in diameter, composed of 60 copies of each capsid protein and enclosing the viral positive strand RNA genome (By similarity). Capsid protein VP1 mainly forms the vertices of the capsid (By similarity). Capsid protein VP1, together with VP3, interacts with host cell sialic acids to provide virion attachment to target host cells (PubMed:26563423). This attachment induces virion internalization (PubMed:26563423). After binding to its receptor, the capsid undergoes conformational changes (By similarity). Capsid protein VP1 N-terminus (that contains an amphipathic alpha-helix) and capsid protein VP4 are externalized (By similarity). Together, they shape a pore in the host membrane through which viral genome is translocated to host cell cytoplasm (By similarity).Forms an icosahedral capsid of pseudo T=3 symmetry with capsid proteins VP2 and VP3 (By similarity). The capsid is 300 Angstroms in diameter, composed of 60 copies of each capsid protein and enclosing the viral positive strand RNA genome (By similarity).Forms an icosahedral capsid of pseudo T=3 symmetry with capsid proteins VP2 and VP3 (By similarity). The capsid is 300 Angstroms in diameter, composed of 60 copies of each capsid protein and enclosing the viral positive strand RNA genome (By similarity). Capsid protein VP3, together with VP1, interacts with host cell sialic acids to provide virion attachment to target host cells (PubMed:26563423).Lies on the inner surface of the capsid shell (By similarity). After binding to the host receptor, the capsid undergoes conformational changes (By similarity). Capsid protein VP4 is released, Capsid protein VP1 N-terminus is externalized, and together, they shape a pore in the host membrane through which the viral genome is translocated into the host cell cytoplasm (By similarity).Cysteine protease that cleaves viral polyprotein and specific host proteins (By similarity). It is responsible for the autocatalytic cleavage between the P1 and P2 regions, which is the first cleavage occurring in the polyprotein (By similarity). Cleaves also the host translation initiation factor EIF4G1, in order to shut down the capped cellular mRNA translation (By similarity). Inhibits the host nucleus-cytoplasm protein and RNA trafficking by cleaving host members of the nuclear pores (By similarity). Counteracts stress granule formation probably by antagonizing its assembly or promoting its dissassembly (PubMed:30867299).Plays an essential role in the virus replication cycle by acting as a viroporin. Creates a pore in the host reticulum endoplasmic and as a consequence releases Ca2+ in the cytoplasm of infected cell. In turn, high levels of cytoplasmic calcium may trigger membrane trafficking and transport of viral ER-associated proteins to viroplasms, sites of viral genome replication.Induces and associates with structural rearrangements of intracellular membranes. Displays RNA-binding, nucleotide binding and NTPase activities. May play a role in virion morphogenesis and viral RNA encapsidation by interacting with the capsid protein VP3.Localizes the viral replication complex to the surface of membranous vesicles. Together with protein 3CD binds the Cis-Active RNA Element (CRE) which is involved in RNA synthesis initiation. Acts as a cofactor to stimulate the activity of 3D polymerase, maybe through a nucleid acid chaperone activity.Localizes the viral replication complex to the surface of membranous vesicles (By similarity). It inhibits host cell endoplasmic reticulum-to-Golgi apparatus transport and causes the disassembly of the Golgi complex, possibly through GBF1 interaction (By similarity). This would result in depletion of MHC, trail receptors and IFN receptors at the host cell surface (By similarity). Plays an essential role in viral RNA replication by recruiting ACBD3 and PI4KB at the viral replication sites, thereby allowing the formation of the rearranged membranous structures where viral replication takes place (PubMed:31381608).Acts as a primer for viral RNA replication and remains covalently bound to viral genomic RNA. VPg is uridylylated prior to priming replication into VPg-pUpU (By similarity). The oriI viral genomic sequence may act as a template for this. The VPg-pUpU is then used as primer on the genomic RNA poly(A) by the RNA-dependent RNA polymerase to replicate the viral genome (By similarity). Following genome release from the infecting virion in the cytoplasm, the VPg-RNA linkage is probably removed by host TDP2 (By similarity). During the late stage of the replication cycle, host TDP2 is excluded from sites of viral RNA synthesis and encapsidation, allowing for the generation of progeny virions (By similarity).Involved in the viral replication complex and viral polypeptide maturation. It exhibits protease activity with a specificity and catalytic efficiency that is different from protease 3C. Protein 3CD lacks polymerase activity. Protein 3CD binds to the 5'UTR of the viral genome.Major viral protease that mediates proteolytic processing of the polyprotein (By similarity). Cleaves host EIF5B, contributing to host translation shutoff (By similarity). Cleaves also host PABPC1, contributing to host translation shutoff (By similarity). Binds and inhibits host IFIH1/MDA5, thereby inhibiting the type-I IFN production and the establishment of the antiviral state (PubMed:28424289). Cleaves host MAP3K7/TAK1, resulting in inhibition of TRAF6-triggered NF-kappa-B induction (PubMed:28424289). Cleaves host TICAM1; this interaction allows the virus to disrupt host TLR3 signaling (PubMed:24672048). Cleaves host IRF7, resulting in inhibition of type-I IFN production (PubMed:26608321). Cleaves host NLRP1, triggers host N-glycine-mediated degradation of the autoinhibitory NLRP1 N-terminal fragment (By similarity).Replicates the viral genomic RNA on the surface of intracellular membranes. May form linear arrays of subunits that propagate along a strong head-to-tail interaction called interface-I. Covalently attaches UMP to a tyrosine of VPg, which is used to prime RNA synthesis. The positive stranded RNA genome is first replicated at virus induced membranous vesicles, creating a dsRNA genomic replication form. This dsRNA is then used as template to synthesize positive stranded RNA genomes. ss(+)RNA genomes are either translated, replicated or encapsidated.
Domains: RdRP_1 (PF00680), RNA_helicase (PF00910), P3A (PF08727), Peptidase_C3 (PF00548), Pico_P1A (PF02226), Pico_P2A (PF00947), Pico_P2B (PF01552), Rhv (PF00073)

Gene Ontology:
Biological process: induction by virus of host autophagy; pore formation by virus in membrane of host cell; virion attachment to host cell; protein oligomerization; viral RNA genome replication; endocytosis involved in viral entry into host cell; pore-mediated entry of viral genome into host cell; transcription, DNA-dependent; RNA-protein covalent cross-linking; suppression by virus of host MDA-5 activity; suppression by virus of host mRNA export from nucleus; suppression by virus of host NF-kappaB transcription factor activity; suppression by virus of host toll-like receptor signaling pathway
Cellular component: integral to membrane of host cell; T=pseudo3 icosahedral viral capsid; host cell cytoplasmic vesicle membrane; membrane; host cell nucleus
Molecular function: metal ion binding; ATP binding; RNA binding; ion channel activity; RNA-directed RNA polymerase activity; cysteine-type endopeptidase activity; structural molecule activity; RNA helicase activity; nucleoside-triphosphatase activity

References:
PMID 26608321, PMID 15302951, PMID 24672048, PMID 28424289, PMID 26563423, PMID 25554786, PMID 31381608